Automatic matches of the figure's words to Homo sapiens gene names (unchecked): LARP6, IRF6, TLR4, AKT1, AKT2, AKT3, CRK, MAPK14, MAPK1, AIMP2, GRAP2, AHSA1, POLDIP2, MAPK11, MAPK12, MAPK13, NFKB1, GABPA, NFE2L2, KEAP1, IL1A, IL1B, CCL2, HMOX1, MMP9

Caption: The protective effect of 6’-sialyllactose in LPS-induced macrophage inflammation via regulating Nrf2-mediated oxidative stress and inflammatory signaling pathways. LPS, lipopolysaccharide; TLR4, Toll-like receptor 4; Akt, protein kinase B; ROS, reactive oxygen species; NF-κB, nuclear factor kappa-light chain enhancer of activated B cells; IL, interleukin; MCP-1, monocyte chemoattractant protein-1; MMP9, matrix metalloproteinase-9; Nrf2, nuclear factor erythoid 2-related factor 2; Keap1, kelch-like ECH-associated protein 1; ARE, antioxidant response element; HO-1, heme oxygenase-1
Paper: Protective effect of 6′-Sialyllactose on LPS-induced macrophage inflammation via regulating Nrf2-mediated oxidative stress and inflammatory signaling pathways. Hami Yu, et al. Korean J Physiol Pharmacol. 2024 Nov 1;28(6). PMC11519721, F7
Pathway figure: Schematic illustration
